Capecitabine
KEGG compound C12650
Also called: (1-(5-Deoxy-beta-D-ribofuranosyl)-5-fluoro-1,2-dihydro-2-oxo-4-pyrimidinyl)-carbamic acid pentyl ester

## Properties
  Formula: C15H22FN3O6
  Exact mass: 359.1493
  Mol weight: 359.35

## Reactions
  Capecitabine + H2O <=> 5'-Deoxy-5-fluorocytidine + 1-Pentanol + CO2 (R08220, EC 3.1.1.1)

## Pathways
  Drug metabolism - other enzymes (map00983)

## Comment
  Same as: D01223

## Cross-references
  CAS: 154361-50-9
  PubChem: 583040
  ChEBI: 31348
  J-GLOBAL: J949.163E
